A human gene variant entry

Variations
* mutations; OmimVar: 300126

Networks
* Telomere length regulation (nt06510)

Diseases
* Dyskeratosis congenita (H00507)

This variant is DKC1 mutation.
KEGG variant 1736v1, Homo sapiens
Type: Loss of function
Gene: DKC1  H/ACA ribonucleoprotein complex subunit DKC1 isoform 1

References
* Kanegane H et al. Identification of DKC1 gene mutations in Japanese patients with X-linked dyskeratosis congenita. Br J Haematol 129:432-4 (2005) doi:10.1111/j.1365-2141.2005.05473.x
* Knight SW et al. Unexplained aplastic anaemia, immunodeficiency, and cerebellar hypoplasia (Hoyeraal-Hreidarsson syndrome) due to mutations in the dyskeratosis congenita gene, DKC1. Br J Haematol 107:335-9 (1999) doi:10.1046/j.1365-2141.1999.01690.x
